Transcription factor: MED1 (mediator complex subunit 1)
Species: Homo sapiens
Database: CollecTRI
Content: signed transcription factor to target gene interactions collected from curated and text-mined resources

Activated targets (15):
- ANKRD37 (ankyrin repeat domain 37): IntAct (sign from the factor's usual mode); PMID 23746844
- AR (androgen receptor): TRRUST (sign from the factor's usual mode); PMID 22102282
- AURKA (aurora kinase A): TRRUST; PMID 16574658
- FLG (filaggrin): GOA; PMID 17082781
- GREB1 (growth regulating estrogen receptor binding 1): IntAct (sign from the factor's usual mode); PMID 25303530
- IRF8 (interferon regulatory factor 8): GOA; PMID 17827210
- IVL (involucrin): GOA; PMID 17082781
- KRT1 (keratin 1): GOA; PMID 17082781
- KRT10 (keratin 10): GOA; PMID 17082781
- LORICRIN (loricrin cornified envelope precursor protein): GOA; PMID 17082781
- STC2 (stanniocalcin 2): IntAct (sign from the factor's usual mode); PMID 23746844
- SULT2A1 (sulfotransferase family 2A member 1): TRRUST; PMID 19497978
- THRA (thyroid hormone receptor alpha): GOA; PMID 16314496
- UBE2C (ubiquitin conjugating enzyme E2 C): TRRUST (sign from the factor's usual mode); PMID 21556051
- VDR (vitamin D receptor): TRRUST (sign from the factor's usual mode); PMID 17229570

Repressed targets (2):
- RARB (retinoic acid receptor beta): GOA; PMID 16723356
- CRABP2 (cellular retinoic acid binding protein 2): GOA; PMID 16723356
